CD58
Organism: Homo sapiens
Protein name: Lymphocyte function-associated antigen 3

Ligands in cell-cell communication lists:
CD2 (T-cell surface antigen CD2): listed by ConnectomeDB2025; most lists have ligand and receptor the other way round; PMID 29904386, 7520278